Increase, Endothelial Dysfunction leads to Occurrence, Abnormal Vascular Remodeling
Key event relationship 2784, AOP-Wiki
Upstream event: Increase, Endothelial Dysfunction
Downstream event: Occurrence, Abnormal Vascular Remodeling

Taxa (evidence): human (moderate), mouse (moderate), rat (high)
Life stages: Adult (moderate), Juvenile (low), Not Otherwise Specified (moderate)
Sex: Male (high), Female (moderate)

Part of:
- Deposition of energy leads to abnormal vascular remodeling (AOP 470)

Description:
Proper endothelial activation is a key step in the growth of new vessels through the process of angiogenesis, a process also affected by a dysfunctional endothelium (Rajashekhar et al., 2006). Regional responses to stressors are also possible, with mechanical stressors differentially affecting pressure in vessels above (superior to) and below (inferior to) the heart (Hargens & Watenpaugh, 1996; Zhang, 2001). The endothelial layer is responsive to these variations in mechanical stresses and can adapt through altering the balance between hypertrophic and hypotrophic remodeling in smooth vessel cells lining vasculature (Baeyens et al., 2016) in part through altering the progression of the acid sphingomyelinase (ASM)/ceramide (Cer) pathway (Cheng et al., 2017).

Evidence collection:
The strategy for collating the evidence on radiation stressors to support the relationship is described in Kozbenko et al 2022. Briefly, a scoping review methodology was used to prioritize studies based on a population, exposure, outcome, endpoint statement.

Weight of evidence:
Overall weight of evidence: Moderate

Biological plausibility:
The relationship between endothelial function and abnormal vascular remodeling is well supported through a number of in-depth reviews about the mechanisms behind the connection. In a functional endothelial layer, the endothelial cells both contribute and react to the high levels of bioavailable nitric oxide (NO). The result is a vasomotive balance primed for vasodilation and an elevated ratio of antioxidant to pro-oxidant species (Deanfield et al., 2007). Endothelial cells can become activated through various signals, including vascular endothelial growth factor (VEGF), that subsequently induce angiogenesis (Carmeliet & Jain, 2011). Lastly, the endothelial cells form tight junctions and together with pericytes form a basement membrane in tight control of vessel and cell permeability (Carmeliet & Jain, 2011; Kabacik & Raj, 2017).
Initial endothelial tissue injury can lead to premature cellular senescence resulting in endothelial dysfunction (Hughson et al., 2018). Cell death in the vessels can lead to overall cell loss and reduced vascular density. Although recovery in the form of revascularization following the decrease in vascular density occurs, it is complicated in cases of continuous exposure as it negatively impacts the angiogenic process (Hughson et al., 2018). Stressors such as radiation are thought to disturb angiogenesis through decreasing VEGF secretion causing a decrease in tubule formation (Sylvester et al., 2018). Following the initial tissue injury, the body’s ability to heal is also compromised, in part due to the prolonged state of oxidative stress and simultaneous decrease in endothelium-dependent vasorelaxation leading to increase in non-laminar blood flow. To compensate for the damage caused by this turbulent flow, there is intima-media thickening and potential for eventual atherosclerosis (Bonetti et al., 2003; Hughson et al., 2018; Slezak et al., 2017; Sylvester et al., 2018). Continued injury also leaves the vessels vulnerable to maladaptive repair and ensuing fibrosis (Hsu et al., 2019).
When activated within healthy limits, endothelial cells loosen at their junction and the presence of VEGF induces increased vessel permeability allowing for the vessels to expand and undergo angiogenesis (Carmeliet & Jain, 2011). However, prolonged increase in permeability is also a marker of dysfunction, where increases in adhesion proteins, and elevated levels of cell senescence accompany this change (Demontis et al., 2017; Hughson et al., 2018). Disruption of endothelial integrity can also lead to cell detachment from the basement membrane; with cardiovascular deconditioning following bedrest leading to significantly elevated levels of circulating endothelial cells in microcirculation (Zhang, 2013). In addition to vessel permeability, there are changes to permeability of endothelial cells themselves, which is shown to increase and not recover following removal of the stressor (Baran et al., 2021).
The elevated bioavailability of NO associated with proper endothelial function correlates with a decrease in prothrombotic factors, while a dysfunction in the endothelium creates a pro-thrombotic environment (Krüger-Genge et al., 2019). This is also true in the case of certain kinds of vascular damage, where a dysfunctional endothelial layer following stressor exposure has been shown to lead to lymphocyte adhesion and thrombus formation. This pro-thrombotic environment causes vessel occlusion and a decrease in capillary and vascular density, which in turn results in increased vascular resistance requiring further vascular remodeling as compensation (Slezak et al., 2017). Cell senescence following damage also induces monocyte adhesion and can further contribute to creating a pro-atherosclerotic environment (Hughson et al., 2018).
There is also evidence that the relationship between endothelial function and abnormal vascular remodeling is regionally affected following the exposure to localized varied mechanical stressors such as microgravity. Under microgravity conditions (and in simulated microgravity models such as hindlimb unloading (HU)), there is a cephalic shift in blood and fluid resulting in a change of transmural pressure, increasing pressure in vessels above the heart and decreasing in those below (Hargens & Watenpaugh, 1996; Zhang, 2001). The heart continues to pump as usual; however, above the heart the arterial flow is no longer pushing against gravity resulting in increased arterial vascular pressure, while venous return is simultaneously slowed without gravitational assistance. This results in changes such distended veins and arteries in the upper body, increased carotid intima-media thickness and vascular stiffness (Garrett-Bakelman et al., 2019). In the lower limb, the opposite is true as arterial perfusion is decreased and venous return is increased resulting in muscle atrophy. Blood pressure and related fluid shear stress act as important mechanical input for the mechanosensing endothelial cells, which translate these forces into biochemical signals that guide vascular remodeling through affecting the balance between vascular smooth muscle cell proliferation and apoptosis (Baeyens et al., 2016). Above the heart, remodeling presents as hypertrophy and increase in vasoreactivity, while below the heart there is hypotrophy and decrease in myogenic tone and vasoreactivity (Zhang, 2013). This trend has been observed by various reviews and studies; a review examining studies using HU rats summarized that the models studied showed both a decrease in response to drugs inducing vasodilation and constriction and a subsequent increased stiffness in the aorta and carotid arteries (Platts et al., 2014). In humans, bedrest study participants showed both a decrease in endothelium-dependent vasodilation and an increase in circulating endothelial cells – both markers of endothelial dysfunction. Additional bedrest studies also show a decrease in vessel diameter and intimal-medial thickness in arteries below the heart while those above the heart remain unaffected (Zhang, 2013). Ultrasound measurements of cosmonauts having travelled aboard Mir and Salyut-7 showed that after spaceflight, blood supply to the brain remained stable while below the heart vascular tone and arterial resistance was severely compromised (Zhang, 2013).
Research comparing the changes in vascular structure and vasodilation response between the various muscle resistance arteries following HU also showed changes to regionally vary between the vessels studied (Delp et al., 2000; Zhang, 2013). Additionally, HU models showed differences in the arterial response to vasoconstrictors and changes to artery diameter in cutaneous versus skeletal muscle arteries (Tarasova et al., 2020). The ASM and Cer pathway has been investigated for its role in remodeling. The work of Cheng et al. (2017) and Su et al. (2020) both found that a decrease in ASM activity and subsequent Cer production was linked to a decrease in apoptosis levels and a resulting thickening of vessel structure (Cheng et al., 2017; Su et al., 2020). It is important to note that some of the vascular changes following microgravity are protective adaptations that serve to safeguard the cardiovascular system in altered gravity conditions. Under continued microgravity conditions, these changes maintain their protective purpose and are thought not to contribute to adverse outcome progression. The problem arises upon return to earth when the vessels that have adapted to microgravity blood distribution are faced with earth conditions and issues like a decreased orthostatic tolerance surface.

Empirical evidence:
Dose Concordance
There is some evidence in the literature supporting dose concordance between endothelial dysfunction and abnormal vascular remodeling. For example, gamma irradiation at 0.5 Gy led to a 9% decrease in endothelium-dependent vasodilation and no significant changes to vascular stiffness, while a 1 Gy dose led to 13% decrease in vasodilation corresponding to a 16% increase in vascular stiffness (Soucy et al., 2011). A dose of 5 Gy gamma rays significantly attenuated endothelium-dependent vasodilation, while simultaneously increasing vascular stiffness compared to a non-irradiated control (Soucy et al., 2010). Work exploring apoptosis as a measure of endothelial dysfunction demonstrated that an 18 Gy dose of X-rays increased the number of cells with apoptotic DNA fragmentation ~4.5-fold and increased aortic thickness ~1.5 fold compared to control (Shen et al., 2018).
Studies in rat models of HU by Su et al. (2020), Delp et al. (2000), and Cheng et al. (2017) all demonstrate the regional effects of changes in pressure on resulting vascular adaptation and remodeling. Su et al. (2020) compared the effects of 4-week unloading on the cerebral versus mesenteric artery, showing the balance moving towards cell proliferation above the heart (cerebral artery) with a decrease in apoptosis and increase in intima-media thickness and cross-sectional area. Meanwhile, below the heart (mesenteric artery) apoptosis increased and intima-media thickness and cross-sectional area decreased (Su et al., 2020). This agrees with a similar study that found apoptosis decreased and intima-media thickness of the carotid artery increased following HU (Cheng et al., 2017). Delp et al. (2000) showed that regional adaptations to changes in pressure following HU are also affected by how this change in pressure manifests. Vascular structure changes and endothelium-dependent vasodilation were observed in the gastrocnemius and soleus primary arterioles. Both vessels are in the hindlimbs of mice and therefore are subject to a decrease in pressure following cephalic shift in fluid in 2-week HU. In the gastrocnemius muscle, which saw a decrease in transmural pressure, the decrease in vessel cross sectional area (CSA) was due to muscle atrophy shown by a drop in media thickness but no change in outer media perimeter. In contrast, the soleus muscle experienced a drop in wall shear stress and saw a drop in vessel perimeter with no change in media thickness. Simultaneously, arterioles in the gastrocnemius muscle saw no change in acetylcholine (ACh) response, while those in soleus muscles saw a 50% decrease following the unloading and recovery to control levels at the 4-week time point (Delp et al., 2000). Kabacik and Raj (2017) showed that the endothelial permeability increased as the measurement of macromolecules of various sizes increased in a dose-dependent manner after irradiation and VE-cadherin levels also decreased with increasing doses of radiation (0, 0.5, 2, 10 Gy). Ionizing radiation increased the permeability of endothelial monolayers by 25-35% and decreased VE-cadherin protein expression approximately 5-10% from the control with each increasing dose (0, 2, 4 Gy) (Kouman et al., 2019). Narayanan et al. (2020) demonstrated that lymphatic endothelial cell (LEC) permeability significantly increased after exposure to 0.5, 1 and 2 Gy of x-ray radiation, when compared to 0 Gy controls. At the same doses, the expression of VE-cadherin significantly reduced.
Time Concordance
There is limited evidence supporting the time concordance of endothelial dysfunction and abnormal vascular remodeling. Aortic relaxation response to ACh in Sprague-Dawley rats was found to decrease 20-30% 2 weeks after gamma irradiation with an increase in vascular stiffness measured by pulse-wave velocity (PWV) from around 3.9 m/s to 4.93m/s (Soucy et al., 2010; Soucy et al., 2007). Shen et al. (2018) demonstrated that endothelial dysfunction assessed via apoptosis became significant 3 days after 18 Gy X-rays in a mouse model, then had a linear decrease which tapered off by day 84. Aortic wall thickness, in turn, showed no significant increase on day 3 post-irradiation, only reaching maximal increase on day 7 before also decreasing linearly to day 84 (Shen et al., 2018). At 4 and 8 months post- 56Fe-ion irradiation, Wistar rats had 13% and 16% decreased endothelial relaxation response respectively. As well, PWV increased from 4.03 m/s to 4.45 m/s at 4 months and 4.53 m/s to 5.06 m/s at 8 months post-irradiation (Soucy et al., 2011).
Incidence concordance
Incidence concordance is moderate in this KER, as multiple studies demonstrate greater changes to endothelial dysfunction than to abnormal vascular remodeling. Three studies by Soucy et al. (2011, 2010, 2007) in rats demonstrate greater changes to vasodilation than to vascular stiffness after 5 Gy of gamma rays or 1 Gy of iron ions. In addition, 18 Gy X-ray irradiation of mice showed a 4.5-fold increase in apoptosis and a 1.4-fold increase in aortic thickness (Shen et al., 2018). Following 1 or 4 weeks of HU, greater changes to apoptosis were observed compared to changes in vascular remodeling in the cerebral and small mesenteric arteries of rats (Su et al., 2020).
Essentiality
Human bone marrow-derived mesenchymal stem cells (hBMSCs) can prevent endothelial dysfunction and vascular remodeling via their antioxidant and anti-inflammatory properties. While a radiation dose of 18 Gy X-rays in a mouse model increased both the amount of apoptosis in the aorta (indicating endothelial dysfunction) and aortic wall thickness, treatment with hBMSCs reversed these changes. TUNEL positive cells decreased but remained elevated above the control, while aortic wall thickness returned to control levels (Shen et al., 2018).
In work exploring the role of the ASM/Cer pathway, a decrease in the ASM activity and resulting Cer production corresponded to a decrease in apoptosis and increase in cell-proliferation in rat models of simulated microgravity (Cheng et al., 2017; Su et al., 2020). Incubation with permeable Cer (C6-Cer) returned apoptosis to control levels. Treatment with the ASM inhibitor desipramine (dpm) led to an overall decrease in apoptosis in all arteries tested, while treatment with doxepin hydrochloride (DOX) led to significant increases in cell proliferation and subsequent intima medial thickness ​(IMT) ​and cross-sectional areas (CSA) (Su et al., 2020).

Uncertainties and inconsistencies:
-
Lower doses (0.5 Gy and 1.6 Gy) did not show changes in vasomotion compared to control, but vascular stiffness increased at these doses (Soucy et al., 2007).
-
Tarasova et al. (2020) showed differences in the vascular remodeling and vasoconstriction responses between skeletal and cutaneous arteries. While the two groups demonstrated differences, all vessels followed different trends showing no clear relationship between KEs.
-
Studies exploring vasoreactivity, vascular structure and vessel stiffness endpoints in humans (Lee et al., 2020) and mice (Sofronova et al., 2015) flown in space, found changes in these endpoints to be inconsistent and/or changes were not statistically significant.
-
C6-Cer incubation in cerebral arteries showed increased apoptosis with HU in the study by Cheng et al. (2017); however, in Su et al. (2020), there was a slight decrease in apoptosis, measured by TUNEL.

Known modulating factors:
Modulating factor | Details | Effects on the KER | References
Drug | Oxp (xanthine oxidase inhibitor) | Treatment with Oxp after irradiation led to increased vasodilation and decreased PWV | Soucy et al., 2007; Soucy et al., 2010; Soucy et al., 2011
Drug | hBMSCs (protect against vascular damage) | Treatment with hBMSCs after irradiation led to decreased apoptosis and aortic thickness | Shen et al., 2018
Drug | C6-Cer (activates the ASM/Cer pathway) | Treatment with C6-Cer after microgravity caused increased apoptosis along with a return of proliferation to control levels | Cheng et al., 2017; Su et al., 2020
Drug | dpm (ASM inhibitor) | dpm treatment showed apoptosis and proliferation levels returned to control after microgravity | Su et al., 2020
Drug | DOX (ASM inhibitor) | Treatment with DOX after microgravity showed decreased apoptosis and increased IMT in rat carotid arteries | Su et al., 2020

Quantitative understanding:
The table below summarizes key examples of quantitative understanding of the relationship. All data represented is statistically significant unless otherwise indicated.

Response-response relationship:
Dose/Incidence Concordance
Reference | Experiment Description | Result
Soucy et al., 2007 | In vivo. Sprague-Dawley rats were whole-body irradiated with 137Cs gamma radiation at 0.5 Gy, 1.6 Gy and 5 Gy. Vasodilation response to ACh was used to evaluate endothelial function. Vascular stiffness was measured by PWV. | No changes in endothelial relaxation were observed after 0.5 or 1.6 Gy, but relaxation decreased about 20 percentage points at 5 Gy. At 0.5 and 1.6 Gy, PWV increased from 3.9 m/s (before irradiation) to 4.2 m/s. At 5 Gy PWV increased to 4.6 m/s.
Soucy et al., 2010 | In vivo. Sprague-Dawley rats were whole-body irradiated with 137Cs gamma radiation at 5 Gy. Aortic relaxation response to ACh and PWV were measured. | Relaxation decreased about 30 percentage points after 5 Gy. PWV increased to 4.93 m/s from 4.06 m/s (control) after 5 Gy.
Soucy et al., 2011 | In vivo. Wistar rats were exposed to 0.5 and 1 Gy doses of 56Fe-ion radiation. ACh-induced vasodilation response was measured. PWV was measured with Doppler probe and electrocardiogram (ECG) while aortic wall thickness:lumen diameter ratio was measured by histological analysis. | 0.5 Gy dose – 9% (non-significant) decrease in endothelium-dependent vasodilation and no significant change in PWV. 1 Gy dose - 13% decrease in endothelium-dependent vasodilation and PWV increased by 0.42 m/s. Neither dose showed changes to aortic wall thickness:lumen diameter.
Shen et al., 2018 | In vivo. Male mice were irradiated with 18 Gy X-rays. Endothelial dysfunction was determined through a TUNEL apoptosis assay. To measure vascular remodeling, aortic thickness was determined at various times using hematoxylin and eosin (HE) staining, and the accumulation of collagen was measured using Sirius red staining. | Irradiation with 18 Gy caused a ~4.5-fold maximum increase in TUNEL positive cells and a maximum increase of 1.4-fold in aortic thickness and collagen content compared to controls.
Su et al., 2020 | In vivo. The effects of simulated microgravity by 0 day, 3 day, 1 week, 2 week or 4 week HU on cerebral and small mesenteric rat arteries were studied. Apoptosis was used as a measure of endothelial dysfunction by TUNEL assay and intima-media thickness (IMT) and media cross-sectional area (CSA) were used as measures of vascular remodeling. | Significant changes occurred in small mesenteric artery following 1 week of HU with a ~2-fold increase in apoptosis, ~0.8-fold decrease in IMT and ~0.6-fold decrease in CSA. Rat cerebral artery exhibited significant changes following 4 weeks of HU at which point there was a 0.3-fold decrease in apoptosis, a ~2-fold increase in IMT, and a ~2.1-fold increase in CSA.
Delp et al., 2000 | In vivo. Male Sprague-Dawley rats had 2 arteries and 2 arterioles analyzed after 2-week HU. Endothelial dysfunction was measured through the relaxation response to ACh and remodeling was determined through media cross-sectional area, wall thickness and perimeter. | 2-week HU led to the following changes: Soleus muscle feed artery – Cross sectional area decreased 0.5-fold, media thickness did not change, outer-media perimeter decreased 0.7-fold. Response to ACh (i.e. endothelium-dependent vasodilation) in arterioles decreased 50% after 2-week HU, but no change was observed after 4-week HU. Gastrocnemius muscle feed artery – Cross sectional area decreased 0.5-fold, media thickness decreased 0.6-fold and outer-media perimeter did not significantly change. Response to ACh (i.e. endothelium-dependent vasodilation) in arterioles did not significantly change.
Tarasova et al., 2020 | In vivo. Male Wistar rats’ skin and skeletal muscle arteries were analyzed after 2-week HU. Endothelial dysfunction was determined through contractile response to noradrenaline and serotonin vasoconstrictors, and remodeling was determined through vessel inner diameter. | Following 2-week HU, the following changes occurred: Forelimb arteries - Brachial artery: Inner artery diameter increased 22.5%, active tension response to noradrenaline increased ~2-fold while response to serotonin increased ~1.5-fold. Median artery: Inner artery diameter increased 10%, no significant changes in noradrenaline or serotonin responses. Hindlimb arteries - Sural artery: Inner artery diameter decreased 16.8%, ~0.7-fold decrease in active tension response for both noradrenaline and serotonin. Saphenous artery: Inner artery diameter showed no significant change, and active tension response following noradrenaline and serotonin was elevated above the control but this increase was not significant across all doses studied.
Cheng et al., 2017 | In vivo. Male rat carotid arteries were studied with HU. Apoptosis, measured by a TUNEL assay, was used as a measure of endothelial dysfunction. IMT and CSA were markers of vascular remodeling using HE staining. | Following HU, IMT in the carotid artery increased 1.8-fold and intima-media area increased 2.1-fold. Apoptosis decreased by 0.5-fold after HU.
Lee et al., 2020 | In vivo. Ten male and three female astronauts who participated in various durations of spaceflight (189 ± 61 days). Irradiation measurements showed the crew experienced an average of 0.048 ± 0.018 Gy from 0.031 to 0.077 Gy. Endothelial dysfunction was measured through flow-mediated vasodilation of the brachial artery. Vascular remodeling was measured through intima-media area and vascular stiffness. | No changes in endothelium-dependent or -independent vasodilation were observed from preflight to postflight. From preflight to postflight, intima-media area increased by 1.04 mm2 and stiffness increased by 4.4 arbitrary units. However, none of the changes were significant.
Sofronova et al., 2015 | In vivo. Male mice were placed under microgravity environment to study the properties of cerebral arteries, including endothelial dysfunction measured by vascular tension, vessels response to ACh (vasodilator) and vascular remodeling determined by elastin-collagen content using staining tissue with Verhoeff-van Gieson. | Spaceflight mice (SF) showed a 30% decrease in relaxation response of basilar arteries to ACh compared to habitat control (HC) group. No significant changes in elastin or elastin-collagen ratio were observed between HC, vivarium control (VC) and SF mice. There was a 5% collagen content increase in VC mice compared to HC and SF groups.
Kabacik and Raj, 2017 | In vitro. Primary Human Coronary Artery Endothelial Cells (HCAEC) from a 19 year-old male were irradiated with 0, 0.5, 2 and 10 Gy of X-ray. Macromolecules of sizes from 0.45 to 70 kDa used to determine endothelial permeability was measured with fluorescent cargos. VE-cadherin levels were measured with Western blot. | The amount of cargo transferred across the endothelial cell monolayer was the same for 0 Gy for all macromolecules sizes. For 0.5, 2 and 10 Gy, they increased for all macromolecules sizes with increasing doses of radiation. VE-cadherin levels decreased with each increasing dose of radiation (0, 0.5, 2,10 Gy).
Kouman et al., 2019 | In vitro. Primary human umbilical vein endothelial cells (HUVEC) were irradiated with 2 or 4 Gy photons at a dose rate of 5 Gy/min. The permeability of endothelial monolayer was analyzed with a permeability assay. VE-cadherin protein expression was quantified by immunoblotting and qRT. | The permeability of endothelial cell monolayers significantly and dose-dependently increased by 25% at 2 Gy and by 35% at 4 Gy when compared to non-irradiated controls. The protein expression of VE-cadherin decreased by 5% at 2 Gy and by 10% at 4 Gy compared to the control.
Narayanan et al., 2020 | In vitro. Rat mesenteric lymphatic endothelial cells (RMLECs) were exposed to X-ray doses of 0, 0.5, 1, 1.5, and 2 Gy. Lymphatic endothelial cells (LEC) permeability was determined by staining for LEC specific markers (Lyve-1, podoplanin, VEGFR3 and PROX-1), VE-cadherin expression levels were measured using primary antibodies and Leica AOBS SP2 confocal microscopy. | LEC permeability significantly increased after exposure to 0.5, 1 and 2 Gy of x-ray radiation, when compared to 0 Gy controls. The expression of VE-cadherin also significantly reduced at 0.5, 1 and 2 Gy.

Time scale:
Reference | Experiment Description | Result
Soucy et al., 2007 | In vivo. Sprague-Dawley rats were whole-body irradiated with 137Cs gamma radiation at 50, 160 and 500 cGy. Relaxation response to ACh was used to evaluate endothelial function. Vascular stiffness was measured by PWV at various times. | Relaxation decreased a maximum of about 20 percentage points and PWV increased from 3.9 m/s to a maximum of 4.6 m/s 2 weeks after irradiation.
Soucy et al., 2010 | In vivo. Sprague-Dawley rats were whole-body irradiated with 137Cs gamma radiation at 5 Gy. Aortic relaxation response to ACh and PWV were measured after 2 weeks. | Relaxation decreased about 30 percentage points and PWV increased to 4.93 m/s from 4.06 m/s (control) after 2 weeks.
Soucy et al., 2011 | In vivo. Wistar rats were exposed to 0.5 and 1 Gy doses of 56Fe-ion radiation. ACh-induced vasodilation response was measured. PWV was measured with Doppler probe and ECG while aortic wall thickness:lumen diameter ratio was measured by histological analysis. Relaxation and PWV were measured at 4 and 8 months post-irradiation. | At 4 months, endothelial relaxation decreased 13 percentage points and PWV increased from 4.03 to 4.45 m/s. At 8 months, endothelial relaxation decreased about 16 percentage points and PWV increased from 4.53 to 5.06 m/s. No changes in wall thickness:lumen diameter were observed.
Shen et al., 2018 | In vivo. Male mice were irradiated with 18 Gy X-rays. Endothelial dysfunction was determined through a TUNEL apoptosis assay. To measure vascular remodeling, aortic thickness was determined at various times using hematoxylin and eosin (HE) staining, and the accumulation of collagen was measured using Sirius red staining. Measurements were taken at various times between 3 and 84 days. | Irradiation showed a significant increase in TUNEL positive cells at 3, 7, 14, 28, and 84 days, with a ~4.5-fold maximum increase at day 7. Irradiation also showed a 1.4-fold increase in collagen after 14, 28 and 84 days. Aortic thickness was significantly increased after 7, 14 and 28 days, with a maximum 1.4-fold increase after 7 days.

Taxonomic applicability:
There is a substantial amount of evidence for this KER from in vivo rodent models and from human studies. The sex applicability is high for males and moderate for females as many studies were done only using male animals. Most studies indicated that the animals used were adult.

References:
Baeyens, N. et al. (2016), “Endothelial fluid shear stress sensing in vascular health and disease”, The Journal of Clinical Investigation, Vol. 126/3, American Society for Clinical Investigation, Ann Arbor, https://doi.org/10.1172/JCI83083.
Baran, R. et al. (2022), “The Cardiovascular System in Space: Focus on In Vivo and In Vitro Studies”, Biomedicines, Vol. 10/1, Multidisciplinary Digital Publishing Institute, Basel, https://doi.org/10.3390/BIOMEDICINES10010059.
Bonetti, P.O., L. O. Lerman and A. Lerman (2003), “Endothelial dysfunction: A marker of atherosclerotic risk”, Arteriosclerosis, Thrombosis, and Vascular Biology, Vol. 23/2, Lippincott Williams & Wilkins, Philadelphia, https://doi.org/10.1161/01.ATV.0000051384.43104.FC.
Carmeliet, P. and R. K. Jain. (2011), “Molecular mechanisms and clinical applications of angiogenesis”, Nature, Vol.473, Nature Portfolio, London, https://doi.org/10.1038/nature10144.
Cheng, Y. P. et al. (2017), “Acid sphingomyelinase/ceramide regulates carotid intima-media thickness in simulated weightless rats”, Pflugers Archiv European Journal of Physiology, Vol. 469, Springer, New York, https://doi.org/10.1007/s00424-017-1969-z.
Deanfield, J.E., J. P. Halcox and T. J. Rabelink (2007), “Endothelial function and dysfunction: Testing and clinical relevance”, Circulation, Vol. 115/10, Lippincott Williams & Wilkins, Philadelphia, https://doi.org/10.1161/CIRCULATIONAHA.106.652859.
Delp, M.D. et al. (2000), “Structural and functional remodeling of skeletal muscle microvasculature is induced by simulated microgravity”, American Journal of Physiology - Heart and Circulatory Physiology, Vol. 278, American Physiological Society, Rockville, https://doi.org/10.1152/ajpheart.2000.278.6.h1866.
Demontis, G.C. et al. (2017), “Human Pathophysiological Adaptations to the Space Environment”, Frontiers in Physiology, Vol. 8, Frontiers Media SA, Lausanne, https://doi.org/10.3389/fphys.2017.00547.
Garrett-Bakelman, F. E. et al. (2019) “The NASA Twins Study: A multidimensional analysis of year-long human spaceflight”, Science, Vol. 364/6436, American Association for the Advancement of Science, Washington, D.C., https://doi.org/10.1126/science.aau8650
Hargens, A.R. and D. E. Watenpaugh (1996), “Cardiovascular adaptation to spaceflight”, Medicine & Science in Sports & Exercise, Vol. 28/8, Lippincott Williams & Wilkins, Piladelphia, https://doi.org/10.1097/00005768-199608000-00007.
Hsu, T., H. H. Nguyen-Tran and M. Trojanowska (2019), “Active roles of dysfunctional vascular endothelium in fibrosis and cancer”, Journal of Biomedical Science, Vol. 26/1, BioMed Central, London, https://doi.org/10.1186/S12929-019-0580-3.
Hughson, R.L., A. Helm and M. Durante. (2018), “Heart in space: Effect of the extraterrestrial environment on the cardiovascular system”, Nature Reviews Cardiology, Vol. 15, Nature Portfolio, London, https://doi.org/10.1038/nrcardio.2017.157
Kabacik, S. and K. Raj (2017), “Ionising radiation increases permeability of endothelium through ADAM10-mediated cleavage of VE-cadherin. Oncotarget, Vol. 8/47, Impact Journals, New York, https://doi.org/10.18632/oncotarget.18282
Kouman, P. N. et al. (2019), “Ionizing radiation increases the endothelial permeability and the transendothelial migration of tumor cells through ADAM10-activation and subsequent degradation of VE-cadherin”, BMC cancer, Vol. 19/1, Springer Nature, London, https://doi.org/10.1186/s12885-019-6219-7
Krüger-Genge, A. et al. (2019), “Vascular Endothelial Cell Biology: An Update”, International Journal of Molecular Sciences, Vol. 20/18, Multidisciplinary Digital Publishing Institute, Basel, https://doi.org/10.3390/ijms20184411.
Lee, S. M. C. et al. (2020), “Arterial structure and function during and after long-duration spaceflight”, Journal of Applied Physiology, Vol. 129, American Physiological Society, Rockville, https://doi.org/10.1152/japplphysiol.00550.2019.
Narayanan, S. A., J. Ford and D.C. Zawieja (2019), “Impairment of lymphatic endothelial barrier function by X-ray irradiation”, International journal of radiation biology, Vol. 95/5, Taylor & Francis, Oxfordshire https://doi.org/10.1080/09553002.2019.1562253
Platts, S.H. et al. (2014), “Effects of sex and gender on adaptation to space: Cardiovascular alterations”, Journal of Women’s Health, Vol. 23/11, Mary Ann Liebert, Larchmont, https://doi.org/10.1089/jwh.2014.4912.
Rajashekhar, G. et al. (2006), “Continuous Endothelial Cell Activation Increases Angiogenesis: Evidence for the Direct Role of Endothelium Linking Angiogenesis and Inflammation”, Journal of Vascular Research, Vol. 43/2, Karger Publishers, Berlin, https://doi.org/10.1159/000090949.
Shen, Y. et al. (2018), “Transplantation of bone marrow mesenchymal stem cells prevents radiation-induced artery injury by suppressing oxidative stress and inflammation”, Oxidative Medicine and Cellular Longevity, Vol. 2018, Hindawi, London, https://doi.org/10.1155/2018/5942916.
Slezak, J. et al. (2017), “Potential markers and metabolic processes involved in the mechanism of Radiation-Induced heart injury”, Canadian Journal of Physiology and Pharmacology, Vol. 95/10, Canadian Science Publishing, Ottawa, https://doi.org/10.1139/cjpp-2017-0121.
Sofronova, S. I. et al. (2015), “Spaceflight on the Bion-M1 biosatellite alters cerebral artery vasomotor and mechanical properties in mice”, Journal of Applied Physiology, Vol. 118/7, American Physiological Society, Rockville, https://doi.org/10.1152/japplphysiol.00976.2014.
Soucy, K. G. et al. (2011), “HZE 56Fe-ion irradiation induces endothelial dysfunction in rat aorta: Role of xanthine oxidase”, Radiation Research, Vol. 176/4, Radiation Research Society, Bozeman, https://doi.org/10.1667/RR2598.1.
Soucy, K. G. et al. (2010), “Dietary inhibition of xanthine oxidase attenuates radiation-induced endothelial dysfunction in rat aorta”, Journal of Applied Physiology, Vol. 108/5, American Physiological Society, Rockville, https://doi.org/10.1152/japplphysiol.00946.2009.
Soucy, K. G. et al. (2007), “Single exposure gamma-irradiation amplifies xanthine oxidase activity and induces endothelial dysfunction in rat aorta”, Radiation and Environmental Biophysics, Vol. 46, Springer, New York, https://doi.org/10.1007/s00411-006-0090-z.
Su, Y. T. et al. (2020), “Acid sphingomyelinase/ceramide mediates structural remodeling of cerebral artery and small mesenteric artery in simulated weightless rats”, Life Sciences, Vol. 243, Elsevier, Amsterdam, https://doi.org/10.1016/j.lfs.2019.117253.
Sylvester, C. B. et al. (2018), “Radiation-Induced Cardiovascular Disease: Mechanisms and Importance of Linear Energy Transfer”, Frontiers in Cardiovascular Medicine, Vol. 5/5, Frontiers Media SA, Lausanne, https://doi.org/10.3389/fcvm.2018.00005.
Tarasova, O. S. et al. (2020), “Simulated Microgravity Induces Regionally Distinct Neurovascular and Structural Remodeling of Skeletal Muscle and Cutaneous Arteries in the Rat”, Frontiers in Physiology, Vol. 11, Frontiers Media SA, Lausanne, https://doi.org/10.3389/fphys.2020.00675.
Zhang, L. F. (2013), “Region-specific vascular remodeling and its prevention by artificial gravity in weightless environment”, European Journal of Applied Physiology, Vol. 113, American Physiological Society, Rockville, https://doi.org/10.1007/s00421-013-2597-8.
Zhang, L. F. (2001), “Vascular adaptation to microgravity: What have we learned?”, Journal of Applied Physiology, Vol. 91/6, American Physiological Society, Rockville, https://doi.org/10.1152/jappl.2001.91.6.2415.